# Morpheridin (INN)
KEGG drug D12697

[Properties]
Formula: C20H30N2O3
Exact mass: 346.2256
Mol weight: 346.46

[Efficacy]
Analgesic (narcotic), Opioid receptor agonist

[Targets]
OPRM1

[Pathways of the targets]
Neuroactive ligand-receptor interaction (hsa04080)
Morphine addiction (hsa05032)

[Class]
Neuropsychiatric agent
DG01564  Opioid receptor agonist
DG01563  mu-Opioid receptor agonist
Analgesic
DG01984  Opioid analgesics

[Classification]
Drug groups > Neuropsychiatric agent > DG01564  Opioid receptor agonist > DG01563  mu-Opioid receptor agonist
Drug groups > Analgesic > DG01984  Opioid analgesics
Target-based classification of drugs > G Protein-coupled receptors > Rhodopsin family > Opioid > OPRM1
Narcotics and psychotropics in Japan [br08308.html] > Narcotics by Control Act Article 2 Table 1 (76 substances)

[Comment]
Phenylpiperidine derivative

[Cross-references]
CAS: 469-81-8
PubChem: 497621110
